Curated chemical-gene interactions, Comparative Toxicogenomics Database (part 2 of 3)
Organism: Homo sapiens

- the compound promotes the reaction [Curcumin results in increased phosphorylation of PRKCD protein] (PMID 17171638)
- the compound promotes the reaction [sodium arsenite results in increased expression of PTGS2 mRNA] (PMID 23376440)
- the compound inhibits the reaction [carnosol inhibits the reaction [TNF protein affects the localization of RELA protein]] (PMID 20116392)
- the compound inhibits the reaction [carnosol results in increased glutathionylation of RELA protein] (PMID 20116392)
- the compound inhibits the reaction [cinnamaldehyde inhibits the reaction [TNF protein affects the localization of RELA protein]] (PMID 20351055)
- the compound promotes the reaction [arsenite results in increased phosphorylation of RELA protein] (PMID 36343453)
- [the compound results in decreased abundance of Glutathione] inhibits the reaction [cinnamaldehyde results in increased glutathionylation of RELA protein] (PMID 20351055)
- [the compound results in decreased abundance of Glutathione] inhibits the reaction [TNF protein results in increased expression of SELE mRNA] (PMID 21971136)
- [the compound results in decreased abundance of Glutathione] which results in decreased expression of SELENOW mRNA (PMID 15823556)
- the compound inhibits the reaction [SLC31A1 protein results in increased import of Copper] (PMID 23426973)
- [the compound results in decreased abundance of Glutathione] inhibits the reaction [SLC31A1 protein results in increased import of Copper] (PMID 23426973)
- glutathione diethyl ester inhibits the reaction [the compound inhibits the reaction [SLC31A1 protein results in increased import of Copper]] (PMID 23426973)
- SOD2 protein results in increased susceptibility to the compound (PMID 15130278, 8877099)
- mithramycin A inhibits the reaction [the compound results in increased activity of SP1 protein] (PMID 11261509)
- mithramycin A inhibits the reaction [the compound results in increased activity of SP3 protein] (PMID 11261509)
- the compound promotes the reaction [arsenite results in increased expression of and results in increased secretion of TGFA protein] (PMID 36343453)
- 2-(2-amino-3-methoxyphenyl)-4H-1-benzopyran-4-one inhibits the reaction [[the compound results in decreased abundance of Glutathione] which results in decreased susceptibility to TNF protein] (PMID 21971136)
- Acetylcysteine inhibits the reaction [the compound results in increased secretion of TNF protein] (PMID 18755394)
- the compound promotes the reaction [Lipopolysaccharides results in increased expression of TNF mRNA] (PMID 18755394)
- the compound promotes the reaction [Lipopolysaccharides results in increased secretion of TNF protein] (PMID 18755394)
- [the compound results in decreased abundance of Glutathione] inhibits the reaction [TNF protein results in increased expression of VCAM1 mRNA] (PMID 21971136)
- [[the compound results in decreased abundance of Glutathione] which co-treated with arsenite] inhibits the reaction [TNF protein results in increased expression of VCAM1 protein] (PMID 16271621)
- [the compound results in decreased abundance of Glutathione] which results in decreased susceptibility to TNF protein (PMID 21971136)
- [Arsenic Trioxide co-treated with the compound] results in increased expression of TNFRSF10B protein (PMID 17145888)
- pyrazolanthrone inhibits the reaction [[Arsenic Trioxide co-treated with the compound] results in increased expression of TNFRSF10B protein] (PMID 17145888)
- [the compound results in decreased abundance of Glutathione] inhibits the reaction [Benzo(a)pyrene results in increased activity of TP53 protein] (PMID 12807757)
- the compound inhibits the reaction [arsenite results in increased expression of TXN protein] (PMID 36343453)
- the compound inhibits the reaction [sulforaphane results in increased expression of TXNRD1 mRNA] (PMID 12663510)
- the compound promotes the reaction [arsenite results in increased activity of TXNRD1 protein] (PMID 36343453)
- the compound promotes the reaction [Sodium Selenite results in increased activity of TXNRD1 protein] (PMID 12663510)
- the compound promotes the reaction [sodium arsenite results in increased expression of VEGFA mRNA] (PMID 11641398)

Effects on cell and tissue processes:
- Acetylcysteine inhibits the reaction [the compound promotes the reaction [Arsenic Trioxide results in increased apoptotic process]], in Lymphoid Tissue, Cell Line, Tumor (PMID 20408844)
- [Arsenic Trioxide co-treated with the compound] results in increased apoptotic process, in Leukocytes, Cell Line, Tumor (PMID 17145888)
- [Arsenic Trioxide co-treated with the compound] results in increased apoptotic process, in Lymphoid Tissue, Cell Line, Tumor (PMID 17145888)
- [Arsenic Trioxide co-treated with the compound] results in increased apoptotic process, in U937 Cells (PMID 17145888)
- [Arsenic Trioxide co-treated with the compound] results in increased apoptotic process, in Jurkat Cells (PMID 17145888)
- the compound inhibits the reaction [Lipopolysaccharides inhibits the reaction [FAS protein affects apoptotic process]], in Cells, Cultured, Neutrophils (PMID 9166861)
- the compound inhibits the reaction [sulforaphane inhibits the reaction [Oxidopamine results in increased apoptotic process]], in Sympathetic Nervous System, Cell Line, Tumor (PMID 19780897)
- the compound promotes the reaction [Arsenic Trioxide results in increased apoptotic process], in U937 Cells (PMID 14610070)
- the compound promotes the reaction [Arsenic Trioxide results in increased apoptotic process], in Blood, Cell Line, Tumor (PMID 11779429)
- the compound promotes the reaction [Arsenic Trioxide results in increased apoptotic process], in Myeloid Cells, Cell Line, Tumor (PMID 11783079)
- the compound promotes the reaction [Arsenic Trioxide results in increased apoptotic process], in Bone Marrow, Myeloid Cells, Cell Line, Tumor (PMID 12750708)
- the compound promotes the reaction [Arsenic Trioxide results in increased apoptotic process], in Lymphoid Tissue, Cell Line (PMID 20408844)
- the compound promotes the reaction [aurin results in increased apoptotic process], in Skin, Cell Line, Tumor (PMID 25477506)
- the compound promotes the reaction [Butylated Hydroxytoluene results in increased apoptotic process], in U937 Cells (PMID 10490238)
- the compound promotes the reaction [Cadmium Chloride results in increased apoptotic process], in U937 Cells (PMID 14610070)
- the compound promotes the reaction [Disulfiram results in increased apoptotic process], in Melanocytes, Cell Line, Tumor (PMID 12467214)
- the compound promotes the reaction [Doxorubicin results in increased apoptotic process], in Breast, Cell Line, Tumor (PMID 11502879)
- the compound promotes the reaction [Isotretinoin results in increased apoptotic process], in Cell Line, T-Lymphocytes (PMID 9354458)
- the compound promotes the reaction [Organometallic Compounds results in increased apoptotic process], in HL-60 Cells (PMID 18760261)
- the compound promotes the reaction [perfosfamide results in increased apoptotic process], in Granulocyte Precursor Cells, Cell Line (PMID 17434952)
- the compound results in increased apoptotic process, in Cell Line, Retinal Pigment Epithelium, Epithelial Cells (PMID 12671306)
- the compound results in increased apoptotic process, in Melanocytes, Cell Line, Tumor (PMID 12467214)
- the compound results in increased apoptotic process, in Granulocyte Precursor Cells, Cell Line (PMID 17434952)
- flupirtine inhibits the reaction [the compound results in increased apoptotic process], in Cell Line, Retinal Pigment Epithelium, Epithelial Cells (PMID 12671306)
- Melatonin inhibits the reaction [the compound results in increased apoptotic process], in Cell Line, Retinal Pigment Epithelium, Epithelial Cells (PMID 12671306)
- perfosfamide promotes the reaction [the compound results in increased apoptotic process], in Granulocyte Precursor Cells, Cell Line (PMID 17434952)
- pyrazolanthrone inhibits the reaction [[Arsenic Trioxide co-treated with the compound] results in increased apoptotic process], in U937 Cells (PMID 17145888)
- the compound inhibits the reaction [Glafenine results in decreased ATP biosynthetic process], in Hep G2 Cells (PMID 29407385)
- the compound promotes the reaction [Amodiaquine results in decreased ATP biosynthetic process], in Hep G2 Cells (PMID 29407385)
- the compound promotes the reaction [Flutamide results in decreased ATP biosynthetic process], in Hep G2 Cells (PMID 29407385)
- the compound promotes the reaction [Ticlopidine results in decreased ATP biosynthetic process], in Hep G2 Cells (PMID 29407385)
- [the compound results in increased susceptibility to Amodiaquine] which results in decreased ATP biosynthetic process, in Hep G2 Cells (PMID 29407385)
- [the compound results in increased susceptibility to Levofloxacin] which results in decreased ATP biosynthetic process, in Hepatocytes, Cell Line, Tumor (PMID 29407385)
- [the compound results in increased susceptibility to Levofloxacin] which results in decreased ATP biosynthetic process, in Hep G2 Cells (PMID 29407385)
- [the compound results in increased susceptibility to trovafloxacin] which results in decreased ATP biosynthetic process, in Hep G2 Cells (PMID 29407385)
- the compound affects the reaction [dimethylmonothioarsinic acid affects cell death], in Liver, Stem Cells, Cell Line (PMID 30262279)
- the compound affects the reaction [Quercetin inhibits the reaction [clivorine results in increased cell death]], in Liver, Cell Line (PMID 25881548)
- the compound inhibits the reaction [Quercetin inhibits the reaction [Acetaminophen results in increased cell death]], in Liver, Cell Line (PMID 25881548)
- the compound promotes the reaction [alpha-pyrrolidinononanophenone results in increased cell death], in Neurons, Cell Line, Tumor (PMID 28578026)
- the compound promotes the reaction [Cadmium Chloride results in increased cell death], in K562 Cells (PMID 21497582)
- the compound promotes the reaction [Cisplatin results in increased cell death], in Cervix Uteri, Cell Line, Tumor (PMID 25478571)
- the compound promotes the reaction [dimethylarsinous acid results in increased cell death], in Liver, Stem Cells, Cell Line (PMID 30262279)
- the compound promotes the reaction [Doxorubicin results in increased cell death], in Cervix Uteri, Cell Line, Tumor (PMID 25478571)
- the compound promotes the reaction [hydrazine results in increased cell death], in Liver, Cell Line, Tumor (PMID 19589659)
- the compound promotes the reaction [lead acetate results in increased cell death], in Cell Line, Tumor (PMID 26498409)
- the compound promotes the reaction [Mustard Gas results in increased cell death], in Skin, Cell Line (PMID 15747377)
- the compound promotes the reaction [Nicotine results in increased cell death], in Periodontal Ligament, Fibroblasts, Cells, Cultured (PMID 12200972)
- the compound promotes the reaction [wedelolactone results in increased cell death], in Breast, Cell Line, Tumor (PMID 22733624)
- the compound results in increased cell death, in Prostate, Cell Line, Tumor (PMID 18384530)
- [diethyl maleate co-treated with the compound co-treated with low density lipoprotein triglyceride] results in increased cell death, in Macrophages, Cells, Cultured (PMID 16895798)
- Melatonin inhibits the reaction [the compound results in increased cell death], in Prostate, Cell Line, Tumor (PMID 18384530)
- [the compound co-treated with sodium arsenite] results in decreased cell growth, in Lung, Epithelial Cells, Cell Line (PMID 30738023)
- the compound inhibits the reaction [daphnetin inhibits the reaction [sodium arsenite results in decreased cell growth]], in Lung, Epithelial Cells, Cell Line (PMID 30738023)
- the compound promotes the reaction [2-(4-aminophenyl)-1,3,2-dithiarsinane analog results in decreased cell growth], in HL-60 Cells (PMID 29150332)
- the compound promotes the reaction [4-hydroxy-2-nonenal results in decreased cell growth], in Neurons, Cell Line, Tumor (PMID 29108775)
- the compound promotes the reaction [Amodiaquine results in decreased cell growth], in Hep G2 Cells (PMID 29407385)
- the compound promotes the reaction [Benzbromarone results in decreased cell growth], in Hep G2 Cells (PMID 29407385)
- the compound promotes the reaction [Troglitazone results in decreased cell growth], in Hepatocytes, Cell Line, Tumor (PMID 29407385)
- the compound results in decreased cell growth, in Skin, Cell Line, Tumor (PMID 24439385)
- [the compound results in decreased glutathione biosynthetic process] promotes the reaction [Amodiaquine results in decreased cell growth], in Hep G2 Cells (PMID 29407385)
- [the compound results in decreased glutathione biosynthetic process] promotes the reaction [Benzbromarone results in decreased cell growth], in Hep G2 Cells (PMID 29407385)
- [the compound results in decreased glutathione biosynthetic process] promotes the reaction [Flutamide results in decreased cell growth], in Hepatocytes, Cell Line, Tumor (PMID 29407385)
- [the compound results in decreased glutathione biosynthetic process] promotes the reaction [Ketoconazole results in decreased cell growth], in Hepatocytes, Cell Line, Tumor (PMID 29407385)
- [the compound results in decreased glutathione biosynthetic process] promotes the reaction [Troglitazone results in decreased cell growth], in Hepatocytes, Cell Line, Tumor (PMID 29407385)
- [the compound results in increased susceptibility to Flutamide] which results in decreased cell growth, in Hepatocytes, Cell Line, Tumor (PMID 29407385)
- [the compound results in increased susceptibility to Ketoconazole] which results in decreased cell growth, in Hepatocytes, Cell Line, Tumor (PMID 29407385)
- [the compound results in increased susceptibility to Ketoprofen] which results in decreased cell growth, in Hep G2 Cells (PMID 29407385)
- [the compound results in increased susceptibility to trovafloxacin] which results in decreased cell growth, in Hepatocytes, Cell Line, Tumor (PMID 29407385)
- [the compound results in increased susceptibility to trovafloxacin] which results in decreased cell growth, in Hep G2 Cells (PMID 29407385)
- HRAS protein affects the reaction [the compound results in decreased cell growth], in Skin, Cell Line, Tumor (PMID 24439385)
- the compound promotes the reaction [[sodium arsenite results in increased abundance of arsenite] which results in decreased cell migration], in Neural Stem Cells (PMID 31272005)
- the compound affects the reaction [NCX 4040 results in decreased cell population proliferation], in Colon, Cell Line, Tumor (PMID 16282376)
- the compound inhibits the reaction [Metformin inhibits the reaction [Cisplatin results in decreased cell population proliferation]], in Esophagus, Cell Line, Tumor (PMID 24886082)
- the compound inhibits the reaction [sodium arsenite results in increased cell population proliferation], in Hepatocytes, Cell Line (PMID 25201354)
- the compound promotes the reaction [4-(1-benzenesulfonyl-1H-indol-2-yl)-4-hydroxycyclohexa-2,5-dienone results in decreased cell population proliferation], in Cell Line, Tumor, Breast (PMID 16756956)
- the compound promotes the reaction [4-(1-benzenesulfonyl-1H-indol-2-yl)-4-hydroxycyclohexa-2,5-dienone results in decreased cell population proliferation], in Cell Line, Tumor, Colon (PMID 16756956)
- the compound promotes the reaction [4-(benzothiazol-2-yl)-4-hydroxy-2,5-cyclohexadien-1-one results in decreased cell population proliferation], in Cell Line, Tumor, Breast (PMID 16756956)
- the compound promotes the reaction [4-(benzothiazol-2-yl)-4-hydroxy-2,5-cyclohexadien-1-one results in decreased cell population proliferation], in Cell Line, Tumor, Colon (PMID 16756956)
- the compound promotes the reaction [Arsenic Trioxide analog results in decreased cell population proliferation], in Bone Marrow, Fibroblasts, Cell Line, Tumor (PMID 19468689)
- the compound promotes the reaction [Cadmium Chloride results in decreased cell population proliferation], in K562 Cells (PMID 21497582)
- the compound promotes the reaction [Cisplatin results in decreased cell population proliferation], in Esophagus, Cell Line, Tumor (PMID 24886082)
- the compound promotes the reaction [di-2-pyridylketone-4,4-dimethyl-3-thiosemicarbazone affects cell population proliferation], in Brain, Cell Line, Tumor (PMID 21750178)
- the compound promotes the reaction [Glutathione results in increased cell population proliferation], in Lung, Cell Line, Tumor (PMID 7962140, 8581064)
- the compound promotes the reaction [[Iron co-treated with di-2-pyridylketone-4,4-dimethyl-3-thiosemicarbazone] affects cell population proliferation], in Brain, Cell Line, Tumor (PMID 21750178)
- the compound promotes the reaction [O(2)-(2,4-dinitrophenyl) 1-((4-ethoxycarbonyl)piperazin-1-yl)diazen-1-ium-1,2-diolate affects cell population proliferation], in Lung, Cell Line, Tumor (PMID 20962031)
- the compound promotes the reaction [O(2)-(2,4-dinitrophenyl) 1-((4-ethoxycarbonyl)piperazin-1-yl)diazen-1-ium-1,2-diolate results in decreased cell population proliferation], in Lung, Cell Line, Tumor (PMID 20962031)
- the compound promotes the reaction [sodium arsenite results in decreased cell population proliferation], in Hepatocytes, Cell Line (PMID 25201354)
- the compound results in decreased cell population proliferation, in Cell Line, Tumor, Breast (PMID 16756956)
- the compound results in decreased cell population proliferation, in Cell Line, Tumor, Colon (PMID 16756956)
- 3,4-dihydro-5-(4-(1-piperidinyl)butoxy)-1(2H)-isoquinolinone inhibits the reaction [the compound results in decreased cellular metabolic process], in Brain, Cell Line, Tumor (PMID 18627028)
- [Auranofin co-treated with the compound] results in decreased cellular metabolic process, in T-Lymphocytes, Cell Line, Tumor (PMID 36531023)
- [Auranofin co-treated with the compound] results in decreased cellular metabolic process, in B-Lymphocytes, Cell Line, Tumor (PMID 36531023)
- the compound promotes the reaction [2-(4-aminophenyl)-1,3,2-dithiarsinane results in decreased cellular metabolic process], in HL-60 Cells, Intracellular Space (PMID 24867309)
- the compound promotes the reaction [Acetaminophen results in decreased cellular metabolic process], in Liver, Cell Line (PMID 20465405)
- the compound promotes the reaction [sodium arsenite results in decreased cellular metabolic process], in HeLa Cells (PMID 35298964)
- the compound promotes the reaction [[sodium arsenite results in increased abundance of arsenite] which results in decreased cellular metabolic process], in Neural Stem Cells (PMID 31272005)
- the compound results in decreased cellular metabolic process, in Brain, Cell Line, Tumor (PMID 18627028)
- the compound results in decreased cellular metabolic process, in Myoblasts, Cells, Cultured (PMID 22108603)
- the compound results in decreased cellular metabolic process, in Muscle Fibers, Skeletal, Cells, Cultured (PMID 22108603)
- the compound results in decreased cellular metabolic process, in HeLa Cells (PMID 35298964)
- [the compound results in increased susceptibility to hydroquinone] which results in decreased cellular metabolic process, in HEK293 Cells (PMID 23940045)
- [Asbestos, Crocidolite co-treated with the compound] results in increased cellular response to DNA damage stimulus, in Lung, Cell Line, Tumor (PMID 11815240)
- [the compound co-treated with Asbestos, Crocidolite] results in increased cellular response to DNA damage stimulus, in Epithelium, Cell Line, Transformed (PMID 11815240)
- the compound promotes the reaction [Ethacrynic Acid results in increased cellular response to DNA damage stimulus], in HCT116 Cells (PMID 25817893)
- the compound results in increased cellular response to DNA damage stimulus, in Epithelium, Cell Line, Transformed (PMID 11815240)
- the compound results in increased cellular response to DNA damage stimulus, in Lung, Cell Line, Tumor (PMID 11815240)
- the compound promotes the reaction [6-formylindolo(3,2-b)carbazole results in increased cellular response to UV-A], in Foreskin, Keratinocytes, Cell Line, Transformed (PMID 25431849)
- the compound promotes the reaction [[6-formylindolo(3,2-b)carbazole results in increased cellular response to UV-A] which results in increased positive regulation of apoptotic process], in Foreskin, Keratinocytes, Cell Line, Transformed (PMID 25431849)

Compound: Buthionine Sulfoximine (MeSH D019328)
